Curated chemical-gene interactions, Comparative Toxicogenomics Database
Organism: Cricetulus griseus

The compound results in decreased expression of mRNA:
- HMGCS1 (PMID 27324795)

Compound: PF-429242 (MeSH C570314)
